Il7: innate immunity interactions
Curated in InnateDB. Organism: Mus musculus.

Il7 physically associates with Il7r (physical association; Il7r DNA). protein cross-linking with a bifunctional reagent, precursor B cell, PMID 10974032